Organism: Homo sapiens
EC: 5.3.2.2
General function: Involved in catalytic activity
Specific function: May have hydrolase activity
Domains: FAA_hydrolase (PF01557)

Associated metabolites:
Calcium; Magnesium

Gene Ontology:
Function: catalytic activity
Process: metabolic process

References:
PMID 15815621, PMID 15489334, PMID 10810093

Protein: Fumarylacetoacetate hydrolase domain-containing protein 2A (gene FAHD2A, UniProt Q96GK7, HMDBP07675, locus 2p24.3-p11.2)